Curated chemical-gene interactions, Comparative Toxicogenomics Database (part 1 of 2)
Organism: Sus scrofa

The compound results in increased expression of protein:
- IRS1, SLC2A1, SLC2A4 (PMID 21575630)
- BAX, SIRT1 (PMID 23065251)
- MTOR, PPARGC1A (PMID 21739664)

The compound results in decreased expression of mRNA:
- AIF1, CASP3, COX7A1 (PMID 38848930)
- FOXO1, PPARG (PMID 17851734)
- MMP13 (PMID 20825639)

The compound results in decreased expression of protein:
- CRP, PPARG, RBP4 (PMID 21575630)
- NOS2, PTGS2 (PMID 20825639)
- MUC1 (PMID 38848930)

The compound results in increased expression of mRNA:
- HSD17B2, MGLL, MIR21, STAR (PMID 38848930)
- SIRT1 (PMID 17037214)

The compound results in decreased degradation of protein:
- ACAN, NFKBIA (PMID 20825639)

The compound results in increased cleavage of protein:
- CASP3 (PMID 23065251)

The compound results in increased activity of protein:
- CFTR (PMID 24282612)

The compound results in decreased activity of protein:
- MMP13 (PMID 20825639)

Interactions in context:
- [Dietary Fats co-treated with the compound] results in increased expression of ABLIM1 mRNA (PMID 21852083)
- [Dietary Fats co-treated with the compound] results in increased expression of ADGB mRNA (PMID 21852083)
- the compound inhibits the reaction [Dietary Fats results in increased expression of ADGRD1 mRNA] (PMID 21852083)
- [Melatonin co-treated with bisphenol A co-treated with the compound] results in increased expression of AIF1 mRNA (PMID 38848930)
- [Dietary Fats co-treated with the compound] results in decreased expression of ARID1B mRNA (PMID 21852083)
- the compound inhibits the reaction [Dietary Fats results in increased expression of ARPP21 mRNA] (PMID 21852083)
- [Dietary Fats co-treated with the compound] results in increased expression of ARSG mRNA (PMID 21852083)
- Dietary Fats promotes the reaction [the compound results in decreased expression of ASH2L mRNA] (PMID 21852083)
- the compound inhibits the reaction [Dietary Fats results in increased expression of ASNS mRNA] (PMID 21852083)
- [Dietary Fats co-treated with the compound] results in decreased expression of ATP6V1G2 mRNA (PMID 21852083)
- the compound inhibits the reaction [fumonisin B1 results in increased expression of BAX protein] (PMID 37955343)
- [Dietary Fats co-treated with the compound] results in increased expression of BCHE mRNA (PMID 21852083)
- the compound inhibits the reaction [Dietary Fats results in increased expression of BEX2 mRNA] (PMID 21852083)
- the compound inhibits the reaction [Dietary Fats results in increased expression of BEX3 mRNA] (PMID 21852083)
- the compound inhibits the reaction [Dietary Fats results in increased expression of BEX4 mRNA] (PMID 21852083)
- [Dietary Fats co-treated with the compound] results in increased expression of CALD1 mRNA (PMID 21852083)
- the compound inhibits the reaction [Dietary Fats results in increased expression of CAMP mRNA] (PMID 21852083)
- [Dietary Fats co-treated with the compound] results in decreased expression of CAPSL mRNA (PMID 21852083)
- the compound inhibits the reaction [fumonisin B1 results in increased cleavage of CASP3 protein] (PMID 37955343)
- the compound inhibits the reaction [Lipopolysaccharides results in decreased expression of CAT mRNA] (PMID 36549457)
- [Dietary Fats co-treated with the compound] results in increased expression of CAVIN2 mRNA (PMID 21852083)
- the compound inhibits the reaction [Dietary Fats results in decreased expression of CCDC88A mRNA] (PMID 21852083)
- the compound inhibits the reaction [Dietary Fats results in increased expression of CCL2 mRNA] (PMID 21852083)
- [Dietary Fats co-treated with the compound] results in decreased expression of CCL8 mRNA (PMID 21852083)
- [Dietary Fats co-treated with the compound] results in increased expression of CCR2 mRNA (PMID 21852083)
- [Dietary Fats co-treated with the compound] results in decreased expression of CCR9 mRNA (PMID 21852083)
- [Dietary Fats co-treated with the compound] results in increased expression of CD28 mRNA (PMID 21852083)
- [Dietary Fats co-treated with the compound] results in increased expression of CDC42BPA mRNA (PMID 21852083)
- [Dietary Fats co-treated with the compound] results in decreased expression of CDCA7 mRNA (PMID 21852083)
- the compound inhibits the reaction [Dietary Fats results in increased expression of CDK6 mRNA] (PMID 21852083)
- [Dietary Fats co-treated with the compound] results in decreased expression of CDKAL1 mRNA (PMID 21852083)
- [Melatonin co-treated with bisphenol A co-treated with the compound] results in decreased expression of CDX2 protein (PMID 38848930)
- [Dietary Fats co-treated with the compound] results in increased expression of CEBPD mRNA (PMID 21852083)
- [Dietary Fats co-treated with the compound] results in decreased expression of CENPE mRNA (PMID 21852083)
- the compound inhibits the reaction [Dietary Fats results in increased expression of CENPF mRNA] (PMID 21852083)
- [Dietary Fats co-treated with the compound] results in increased expression of CES3 mRNA (PMID 21852083)
- [Dietary Fats co-treated with the compound] results in decreased expression of CHI3L1 mRNA (PMID 21852083)
- the compound inhibits the reaction [fumonisin B1 results in decreased expression of CLDN1 mRNA] (PMID 37955343)
- the compound inhibits the reaction [fumonisin B1 results in decreased expression of CLDN1 protein] (PMID 37955343)
- [Dietary Fats co-treated with the compound] results in increased expression of CLIP1 mRNA (PMID 21852083)
- the compound promotes the reaction [Dietary Fats results in increased expression of CLU mRNA] (PMID 21852083)
- [Dietary Fats co-treated with the compound] results in decreased expression of COL14A1 mRNA (PMID 21852083)
- the compound inhibits the reaction [Dietary Fats results in increased expression of COL1A1 mRNA] (PMID 21852083)
- the compound inhibits the reaction [Dietary Fats results in increased expression of COL1A2 mRNA] (PMID 21852083)
- the compound inhibits the reaction [Dietary Fats results in increased expression of COL3A1 mRNA] (PMID 21852083)
- [Dietary Fats co-treated with the compound] results in increased expression of COX11 mRNA (PMID 21852083)
- [Dietary Fats co-treated with the compound] results in increased expression of CRISPLD2 mRNA (PMID 21852083)
- [Dietary Fats co-treated with the compound] results in increased expression of CRYBA1 mRNA (PMID 21852083)
- [Dietary Fats co-treated with the compound] results in increased expression of CTNNA1 mRNA (PMID 21852083)
- the compound inhibits the reaction [Dietary Fats results in increased expression of CTSV mRNA] (PMID 21852083)
- [Dietary Fats co-treated with the compound] results in decreased expression of CYB561 mRNA (PMID 21852083)
- the compound inhibits the reaction [Dietary Fats results in increased expression of DACT1 mRNA] (PMID 21852083)
- [Dietary Fats co-treated with the compound] results in decreased expression of DARS1 mRNA (PMID 21852083)
- the compound inhibits the reaction [Dietary Fats results in increased expression of DCN mRNA] (PMID 21852083)
- [Dietary Fats co-treated with the compound] results in increased expression of DDX17 mRNA (PMID 21852083)
- the compound promotes the reaction [Dietary Fats results in decreased expression of DDX17 mRNA] (PMID 21852083)
- the compound inhibits the reaction [Dietary Fats results in increased expression of DMXL2 mRNA] (PMID 21852083)
- [Dietary Fats co-treated with the compound] results in decreased expression of DNAJB14 mRNA (PMID 21852083)
- [Dietary Fats co-treated with the compound] results in increased expression of DSTN mRNA (PMID 21852083)
- [Dietary Fats co-treated with the compound] results in increased expression of DTR mRNA (PMID 21852083)
- [Dietary Fats co-treated with the compound] results in decreased expression of DYNC2H1 mRNA (PMID 21852083)
- the compound inhibits the reaction [Dietary Fats results in increased expression of ECT2 mRNA] (PMID 21852083)
- the compound inhibits the reaction [Dietary Fats results in increased expression of EEF1A1 mRNA] (PMID 21852083)
- the compound inhibits the reaction [Dietary Fats results in increased expression of EGR1 mRNA] (PMID 21852083)
- the compound inhibits the reaction [Dietary Fats results in increased expression of ENPP1 mRNA] (PMID 21852083)
- [Dietary Fats co-treated with the compound] results in increased expression of ENTPD1 mRNA (PMID 21852083)
- the compound inhibits the reaction [Dietary Fats results in increased expression of EPCAM mRNA] (PMID 21852083)
- [Dietary Fats co-treated with the compound] results in decreased expression of ERRFI1 mRNA (PMID 21852083)
- [Dietary Fats co-treated with the compound] results in decreased expression of ETV5 mRNA (PMID 21852083)
- [Dietary Fats co-treated with the compound] results in decreased expression of EYA3 mRNA (PMID 21852083)
- the compound inhibits the reaction [Dietary Fats results in increased expression of FABP4 mRNA] (PMID 21852083)
- the compound inhibits the reaction [Dietary Fats results in increased expression of FABP6 mRNA] (PMID 21852083)
- [Dietary Fats co-treated with the compound] results in decreased expression of FAM72A mRNA (PMID 21852083)
- the compound inhibits the reaction [Dietary Fats results in increased expression of FBN1 mRNA] (PMID 21852083)
- [Dietary Fats co-treated with the compound] results in decreased expression of FBXO5 mRNA (PMID 21852083)
- [Dietary Fats co-treated with the compound] results in decreased expression of FCER1A mRNA (PMID 21852083)
- the compound inhibits the reaction [Dietary Fats results in increased expression of FSTL1 mRNA] (PMID 21852083)
- the compound inhibits the reaction [Dietary Fats results in increased expression of GAS1 mRNA] (PMID 21852083)
- the compound inhibits the reaction [Dietary Fats results in decreased expression of GATA3 mRNA] (PMID 21852083)
- the compound inhibits the reaction [Dietary Fats results in increased expression of GJA1 mRNA] (PMID 21852083)
- [Dietary Fats co-treated with the compound] results in increased expression of GJA10 mRNA (PMID 21852083)
- [Dietary Fats co-treated with the compound] results in decreased expression of GOLIM4 mRNA (PMID 21852083)
- the compound inhibits the reaction [Dietary Fats results in decreased expression of GOLIM4 mRNA] (PMID 21852083)
- [Dietary Fats co-treated with the compound] results in increased expression of GPD2 mRNA (PMID 21852083)
- the compound inhibits the reaction [Dietary Fats results in increased expression of GZMH mRNA] (PMID 21852083)
- the compound inhibits the reaction [Lipopolysaccharides results in increased expression of H2AX protein] (PMID 36549457)
- [Dietary Fats co-treated with the compound] results in decreased expression of HLA-A mRNA (PMID 21852083)
- [Dietary Fats co-treated with the compound] results in decreased expression of HLA-B mRNA (PMID 21852083)
- the compound inhibits the reaction [Dietary Fats results in decreased expression of HLA-B mRNA] (PMID 21852083)
- the compound inhibits the reaction [Dietary Fats results in increased expression of HNRNPLL mRNA] (PMID 21852083)
- the compound inhibits the reaction [Dietary Fats results in increased expression of HSD17B12 mRNA] (PMID 21852083)
- [Dietary Fats co-treated with the compound] results in decreased expression of HSPA2 mRNA (PMID 21852083)
- [Dietary Fats co-treated with the compound] results in decreased expression of IDH2 mRNA (PMID 21852083)
- [Dietary Fats co-treated with the compound] results in decreased expression of IGFBP5 mRNA (PMID 21852083)
- the compound inhibits the reaction [fumonisin B1 results in increased expression of IL1B mRNA] (PMID 37955343)
- the compound inhibits the reaction [fumonisin B1 results in increased expression of IL6 mRNA] (PMID 37955343)
- the compound inhibits the reaction [Dietary Fats results in increased expression of INHBA mRNA] (PMID 21852083)
- [Dietary Fats co-treated with the compound] results in increased expression of IPCEF1 mRNA (PMID 21852083)
- the compound inhibits the reaction [Dietary Fats results in decreased expression of ITGA2 mRNA] (PMID 21852083)
- the compound inhibits the reaction [Dietary Fats results in increased expression of ITGAV mRNA] (PMID 21852083)
- the compound inhibits the reaction [Dietary Fats results in increased expression of KCNH8 mRNA] (PMID 21852083)
- the compound inhibits the reaction [Dietary Fats results in increased expression of KIF11 mRNA] (PMID 21852083)
- the compound inhibits the reaction [Dietary Fats results in increased expression of KIF15 mRNA] (PMID 21852083)
- [Dietary Fats co-treated with the compound] results in increased expression of KIF7 mRNA (PMID 21852083)
- [Dietary Fats co-treated with the compound] results in increased expression of KLRA1 mRNA (PMID 21852083)
- the compound inhibits the reaction [Dietary Fats results in decreased expression of KMO mRNA] (PMID 21852083)
- the compound inhibits the reaction [Dietary Fats results in increased expression of LIF mRNA] (PMID 21852083)
- [Dietary Fats co-treated with the compound] results in increased expression of LNPK mRNA (PMID 21852083)
- the compound inhibits the reaction [Dietary Fats results in increased expression of LPL mRNA] (PMID 21852083)
- the compound inhibits the reaction [Dietary Fats results in increased expression of LSAMP mRNA] (PMID 21852083)
- [Dietary Fats co-treated with the compound] results in decreased expression of MAMDC2 mRNA (PMID 21852083)
- the compound results in decreased phosphorylation of and results in decreased activity of MAPK1 protein (PMID 10356984)
- the compound results in decreased phosphorylation of and results in decreased activity of MAPK3 protein (PMID 10356984)
- the compound results in decreased phosphorylation of and results in decreased activity of MAPK8 protein (PMID 10356984)
- [Dietary Fats co-treated with the compound] results in decreased expression of MARCKSL1 mRNA (PMID 21852083)
- [Dietary Fats co-treated with the compound] results in increased expression of MBTPS1 mRNA (PMID 21852083)
- the compound inhibits the reaction [Dietary Fats results in increased expression of MEDAG mRNA] (PMID 21852083)
- [Dietary Fats co-treated with the compound] results in decreased expression of MFAP5 mRNA (PMID 21852083)
- [Melatonin co-treated with bisphenol A co-treated with the compound] results in increased expression of MIR100 mRNA (PMID 38848930)
- [Melatonin co-treated with bisphenol A co-treated with the compound] results in decreased expression of MIR21 mRNA (PMID 38848930)
- the compound inhibits the reaction [Dietary Fats results in increased expression of MMD2 mRNA] (PMID 21852083)
- the compound inhibits the reaction [Tobacco Smoke Pollution results in increased activity of MMP2 protein] (PMID 23890407)
- [Dietary Fats co-treated with the compound] results in decreased expression of MNDA mRNA (PMID 21852083)
- the compound inhibits the reaction [Dietary Fats results in increased expression of MPZL2 mRNA] (PMID 21852083)
- the compound inhibits the reaction [Dietary Fats results in increased expression of MSI2 mRNA] (PMID 21852083)
- [Melatonin co-treated with bisphenol A co-treated with the compound] results in decreased expression of MUC1 protein (PMID 38848930)
- the compound inhibits the reaction [Dietary Fats results in increased expression of MYCN mRNA] (PMID 21852083)
- the compound inhibits the reaction [Dietary Fats results in increased expression of MYH10 mRNA] (PMID 21852083)
- [Dietary Fats co-treated with the compound] results in increased expression of MYLK mRNA (PMID 21852083)
- [Dietary Fats co-treated with the compound] results in decreased expression of MYO10 mRNA (PMID 21852083)
- [Dietary Fats co-treated with the compound] results in increased expression of NBEA mRNA (PMID 21852083)
- the compound inhibits the reaction [Dietary Fats results in increased expression of NDC80 mRNA] (PMID 21852083)
- [Dietary Fats co-treated with the compound] results in decreased expression of NEK2 mRNA (PMID 21852083)
- the compound inhibits the reaction [fumonisin B1 results in decreased expression of NFE2L2 protein] (PMID 37955343)
- the compound inhibits the reaction [NOS2 protein results in increased chemical synthesis of Nitric Oxide] (PMID 20825639)
- [Dietary Fats co-treated with the compound] results in increased expression of NQO1 mRNA (PMID 21852083)
- the compound inhibits the reaction [fumonisin B1 results in decreased expression of NQO1 mRNA] (PMID 37955343)
- the compound inhibits the reaction [fumonisin B1 results in decreased expression of NQO1 protein] (PMID 37955343)
- the compound inhibits the reaction [Dietary Fats results in increased expression of NREP mRNA] (PMID 21852083)
- the compound inhibits the reaction [Dietary Fats results in increased expression of NUF2 mRNA] (PMID 21852083)
- the compound inhibits the reaction [Dietary Fats results in increased expression of NUSAP1 mRNA] (PMID 21852083)
- the compound inhibits the reaction [fumonisin B1 results in decreased expression of OCLN mRNA] (PMID 37955343)
- the compound inhibits the reaction [fumonisin B1 results in decreased expression of OCLN protein] (PMID 37955343)
- [Dietary Fats co-treated with the compound] results in increased expression of P2RY12 mRNA (PMID 21852083)
- [Dietary Fats co-treated with the compound] results in increased expression of PAK3 mRNA (PMID 21852083)
- the compound inhibits the reaction [Dietary Fats results in increased expression of PALM2AKAP2 mRNA] (PMID 21852083)
- [Dietary Fats co-treated with the compound] results in increased expression of PAPSS1 mRNA (PMID 21852083)
- the compound inhibits the reaction [Dietary Fats results in decreased expression of PARVB mRNA] (PMID 21852083)
- the compound inhibits the reaction [Dietary Fats results in increased expression of PBK mRNA] (PMID 21852083)

Compound: Resveratrol (MeSH D000077185)
